Reaction: H(+) (MNXM1) [side 1] + Na(+) (MNXM27) [side 2] + ADP (MNXM40333) [side 1] + phosphate (MNXM9) [side 1] = Na(+) (MNXM27) [side 1] + ATP (MNXM3) [side 1] + H2O (WATER) [side 1]
Mass and charge balanced. Transport between compartments.
Compounds:
- H(+) (MNXM1; mnx:PROTON), H, charge 1, SMILES [H+]
- Na(+) (MNXM27; chebi:29101), Na, charge 1, SMILES [Na+]
- ADP (MNXM40333; chebi:456216), C10H12N5O10P2, charge -3, SMILES NC1=NC=NC2=C1N=CN2[C@@H]1O[C@H](COP(=O)([O-])OP(=O)([O-])[O-])[C@@H](O)[C@H]1O
- phosphate (MNXM9; chebi:43474), HO4P, charge -2, SMILES [H]OP(=O)([O-])[O-]
- ATP (MNXM3; chebi:30616), C10H12N5O13P3, charge -4, SMILES NC1=NC=NC2=C1N=CN2[C@@H]1O[C@H](COP(=O)([O-])OP(=O)([O-])OP(=O)([O-])[O-])[C@@H](O)[C@H]1O
- H2O (WATER; mnx:WATER), H2O, charge 0, SMILES [H]O[H]

The same reaction in each source database:
- BiGG: Sodium [cytosol] + ADP C10H12N5O10P2 [chloroplast] + H+ [chloroplast] + Phosphate [chloroplast] = ATP C10H12N5O13P3 [chloroplast] + H2O H2O [chloroplast] + Sodium [chloroplast]
- BiGG: Sodium [cytosol] + ADP C10H12N5O10P2 [mitochondrion] + H+ [mitochondrion] + Phosphate [mitochondrion] = ATP C10H12N5O13P3 [mitochondrion] + H2O H2O [mitochondrion] + Sodium [mitochondrion]
- BiGG: ADP C10H12N5O10P2 [cytosol] + H+ [cytosol] + Phosphate [cytosol] + Sodium [extracellular] = ATP C10H12N5O13P3 [cytosol] + H2O H2O [cytosol] + Sodium [cytosol]
- MetaCyc: ATP [inside] + H2O [inside] + Na+ [inside] => ADP [inside] + phosphate [inside] + Na+ [outside] + H+ [inside]
- ModelSEED: H2O [inside] + ATP [inside] + Na+ [inside] = ADP [inside] + Phosphate [inside] + H+ [inside] + Na+ [outside]
- VMH: Water [cytosol] + ATP [cytosol] + Sodium [cytosol] => h [cytosol] + ADP [cytosol] + hydrogenphosphate [cytosol] + Sodium [extracellular]

Names: Na+-translocating F-type ATPase, chloroplast; Na+-translocating F-type ATPase, mitochondrial; Sodium transport out via ABC system; Na(+)-transporting ATPase; 3.6.3.7-RXN.ce; ATP phosphohydrolase (Na+-exporting); Na+-exporting ATPase; Na+-translocating F-type ATPase; Sodium transport ATPase; Sodium-translocating P-type ATPase; sodium transp or t out via ABC system; sodium transport out via ABC system; R_NA1ATPaseh; R_NA1ATPasem; Na(+)-transporting two-sector ATPase; P-type Na(+) transporter; ABC-type Na(+) transporter
EC numbers: 3.6.3.15 (Transferred entry: 7.2.2.1); 3.6.3.7 (Transferred entry: 7.2.2.3); 7.2.2.1 (Na(+)-transporting two-sector ATPase); 7.2.2.3 (P-type Na(+) transporter); 7.2.2.4 (ABC-type Na(+) transporter)
Source identifiers: BiGG NA1ATPaseh, BiGG NA1ATPasem, BiGG NAabcO, MetaCyc RXN-17739, ModelSEED rxn05622, ModelSEED rxn34391, ModelSEED rxn34513, VMH NAabcO
MetaNetX MNXR101802
